cob(II)yrinate c-monoamide (cpd35904) in ModelSEED biochemistry

formula C45H54CoN5O13, charge -5, mass 931.877; SMILES CC1=C2[N]3[C@H]([C@H](CC(=O)[O-])[C@@]2(C)CCC(=O)[O-])[C@]2(C)[N+]4=C(C(C)=C5[N+]6=C(C=C7[N+](=C1[C@@H](CCC(=O)[O-])C7(C)C)[Co-2]364)[C@@H](CCC(=O)[O-])[C@]5(C)CC(N)=O)[C@@H](CCC(=O)[O-])[C@]2(C)CC(=O)[O-]; InChIKey JMTYDCGFVLFUMO-OKJGWHJPSA-J

Synonyms: cob(II)yrinate c monoamide; cob(II)yrinate monoamide; cob(II)yrinic acid c-monoamide

MetaCyc CPD-15182; ChEBI 70793

Formed in:
- H2O + ATP + L-Glutamine + Cobyrinate <=> ADP + Phosphate + L-Glutamate + 2 H+ + cob(II)yrinate c-monoamide (rxn41032)
Consumed in:
- H2O + ATP + L-Glutamine + cob(II)yrinate c-monoamide <=> ADP + Phosphate + L-Glutamate + Cob(II)yrinate diamide (rxn43414)